Compound: NAD+ (part 3 of 4)
KEGG compound C00003

Reactions
trans-2-Methyl-5-isopropylhexa-2,5-dienal + NAD+ + H2O <=> trans-2-Methyl-5-isopropylhexa-2,5-dienoic acid + NADH + H+ (R06408, EC 1.2.1.-)
3-Hydroxy-2,6-dimethyl-5-methylene-heptanoyl-CoA + NAD+ <=> 2,6-Dimethyl-5-methylene-3-oxo-heptanoyl-CoA + NADH + H+ (R06413, EC 1.1.-.-)
dTDP-6-deoxy-D-allose + NAD+ <=> dTDP-4-oxo-6-deoxy-D-allose + NADH + H+ (R06438, EC 1.1.1.364)
UDP-glucose + NAD+ <=> UDP-3-ketoglucose + NADH + H+ (R06594, EC 1.1.1.-)
cis-1,2-Cyclohexanediol + NAD+ <=> 2-Hydroxycyclohexan-1-one + NADH (R06621, EC 1.1.1.174)
Phenylpropanoate + Oxygen + NADH + H+ <=> cis-3-(Carboxy-ethyl)-3,5-cyclo-hexadiene-1,2-diol + NAD+ (R06782, EC 1.14.12.19)
trans-Cinnamate + Oxygen + NADH + H+ <=> cis-3-(3-Carboxyethenyl)-3,5-cyclohexadiene-1,2-diol + NAD+ (R06783, EC 1.14.12.19)
cis-3-(Carboxy-ethyl)-3,5-cyclo-hexadiene-1,2-diol + NAD+ <=> 3-(2,3-Dihydroxyphenyl)propanoate + NADH + H+ (R06784, EC 1.3.1.87)
cis-3-(3-Carboxyethenyl)-3,5-cyclohexadiene-1,2-diol + NAD+ <=> trans-2,3-Dihydroxycinnamate + NADH + H+ (R06785, EC 1.3.1.87)
3-(3-Hydroxyphenyl)propanoic acid + Oxygen + NADH + H+ <=> 3-(2,3-Dihydroxyphenyl)propanoate + H2O + NAD+ (R06786, EC 1.14.13.127)
trans-3-Hydroxycinnamate + Oxygen + NADH + H+ <=> trans-2,3-Dihydroxycinnamate + H2O + NAD+ (R06787, EC 1.14.13.127)
1,2,4-Trichlorobenzene + NADH + H+ + Oxygen <=> 3,4,6-Trichloro-cis-1,2-dihydroxycyclohexa-3,5-diene + NAD+ (R06831, EC 1.14.12.26)
3,4,6-Trichloro-cis-1,2-dihydroxycyclohexa-3,5-diene + NAD+ <=> 3,4,6-Trichlorocatechol + NADH + H+ (R06832, EC 1.3.1.119)
Shikimate + NAD+ <=> 3-Dehydroshikimate + NADH + H+ (R06847, EC 1.1.1.24, 1.1.1.282)
2,5-Dichloro-4-oxohex-2-enedioate + 2 NADH + 2 H+ <=> 2-Chloro-3-oxoadipate + Hydrochloric acid + 2 NAD+ (R06848, EC 1.3.1.32)
Chlorobenzene + Oxygen + NADH + H+ <=> 3-Chloro-cis-1,2-dihydroxycyclohexa-3,5-diene + NAD+ (R06856, EC 1.14.12.26)
3-Chloro-cis-1,2-dihydroxycyclohexa-3,5-diene + NAD+ <=> 3-Chlorocatechol + NADH + H+ (R06857, EC 1.3.1.119)
Bisphenol A + NADH + H+ + Oxygen <=> 1,2-Bis(4-hydroxyphenyl)-2-propanol + NAD+ + H2O (R06883, EC 1.14.-.-)
Bisphenol A + NADH + H+ + Oxygen <=> 2,2-Bis(4-hydroxyphenyl)-1-propanol + NAD+ + H2O (R06884, EC 1.14.13.-)
2,2-Bis(4-hydroxyphenyl)-1-propanol + NADH + H+ + Oxygen <=> 2,3-Bis(4-hydroxyphenyl)-1,2-propanediol + NAD+ + H2O (R06888, EC 1.14.-.-)
1-(4'-Hydroxyphenyl)ethanol + NAD+ <=> 4'-Hydroxyacetophenone + NADH + H+ (R06891, EC 1.1.1.-)
UDP-N-acetyl-D-galactosamine + 2 NAD+ + H2O <=> UDP-N-acetyl-D-galactosaminuronic acid + 2 NADH + 2 H+ (R06894, EC 1.1.1.-)
1-Methylnaphthalene + Oxygen + NADH + H+ <=> cis-1,2-Dihydroxy-1,2-dihydro-8-methylnaphthalene + NAD+ (R06909, EC 1.14.12.12)
cis-1,2-Dihydroxy-1,2-dihydro-8-methylnaphthalene + NAD+ <=> 1,2-Dihydroxy-8-methylnaphthalene + NADH + H+ (R06910, EC 1.3.1.29)
3-Methylsalicylaldehyde + NAD+ + H2O <=> 3-Methylsalicylate + NADH + H+ (R06914, EC 1.2.1.-)
3-Methylsalicylate + Oxygen + NADH + H+ <=> 2,3-Dihydroxytoluene + NAD+ + CO2 + H2O (R06915, EC 1.14.13.1)
1-Methylnaphthalene + Oxygen + NADH + H+ <=> 1-Hydroxymethylnaphthalene + NAD+ + H2O (R06916, EC 1.14.13.-)
1-Hydroxymethylnaphthalene + NAD+ <=> 1-Naphthaldehyde + NADH + H+ (R06917, EC 1.1.1.1)
1-Naphthaldehyde + NAD+ + H2O <=> 1-Naphthoic acid + NADH + H+ (R06918, EC 1.2.1.-)
1-Naphthoic acid + Oxygen + NADH + H+ <=> cis-1,2-Dihydroxy-1,2-dihydro-8-carboxynaphthalene + NAD+ (R06919, EC 1.14.12.-)
2-Methylnaphthalene + Oxygen + NADH + H+ <=> (2-Naphthyl)methanol + NAD+ + H2O (R06926, EC 1.14.13.-)
(2-Naphthyl)methanol + NAD+ <=> 2-Naphthaldehyde + NADH + H+ (R06927, EC 1.1.1.1)
2-Naphthaldehyde + NAD+ + H2O <=> 2-Naphthoic acid + NADH + H+ (R06928, EC 1.2.1.-)
(2-Naphthyl)methanol + Oxygen + NADH + H+ <=> cis-1,2-Dihydroxy-1,2-dihydro-7-hydroxymethylnaphthalene + NAD+ (R06930, EC 1.14.12.12)
cis-1,2-Dihydroxy-1,2-dihydro-7-hydroxymethylnaphthalene + NAD+ <=> 1,2-Dihydroxy-7-hydroxymethylnaphthalene + NADH + H+ (R06931, EC 1.3.1.29)
4-Hydroxymethylsalicylaldehyde + NAD+ + H2O <=> 4-Hydroxymethylsalicylate + NADH + H+ (R06935, EC 1.2.1.-)
4-Hydroxymethylsalicylate + Oxygen + NADH + H+ <=> 4-Hydroxymethylcatechol + NAD+ + H2O + CO2 (R06936, EC 1.14.13.1)
2-Methylnaphthalene + Oxygen + NADH + H+ <=> cis-1,2-Dihydroxy-1,2-dihydro-7-methylnaphthalene + NAD+ (R06937, EC 1.14.12.12)
4-Methylsalicylate + Oxygen + NADH + H+ <=> 4-Methylcatechol + NAD+ + H2O + CO2 (R06939, EC 1.14.13.1)
(3S)-3-Hydroxyadipyl-CoA + NAD+ <=> 3-Oxoadipyl-CoA + NADH + H+ (R06941, EC 1.1.1.157, 1.1.1.35)
Cyclohexane + Oxygen + NADH + H+ <=> Cyclohexanol + NAD+ + H2O (R06945, EC 1.14.15.3, 1.14.13.-)
Xanthoxin + NAD+ <=> Abscisic aldehyde + NADH + H+ (R06954, EC 1.1.1.288)
Sulfoacetaldehyde + NAD+ + H2O <=> Sulfoacetate + NADH + H+ (R06980, EC 1.2.1.73)
S-(Hydroxymethyl)glutathione + NAD+ <=> S-Formylglutathione + NADH + H+ (R06983, EC 1.1.1.284)
13(S)-HODE + NAD+ <=> 13-OxoODE + NADH + H+ (R07058, EC 1.1.1.-)
Chloral hydrate + NAD+ <=> Trichloroacetate + NADH + H+ (R07104, EC 1.2.1.5)
Chloral hydrate + NADH + H+ <=> Trichloroethanol + NAD+ + H2O (R07105, EC 1.1.1.1)
Sorbitol 6-phosphate + NAD+ <=> D-Fructose 6-phosphate + NADH + H+ (R07133, EC 1.1.1.140)
D-Arabitol + NAD+ <=> D-Ribulose + NADH + H+ (R07134, EC 1.1.1.250)
Mannitol + NAD+ <=> D-Mannose + NADH + H+ (R07135, EC 1.1.1.255)
(2R)-3-Sulfolactate + NAD+ <=> 3-Sulfopyruvate + NADH + H+ (R07136, EC 1.1.1.337, 1.1.1.37)
2'-Deoxymugineic acid + NAD+ <=> 3''-Deamino-3''-oxonicotianamine + NADH + H+ (R07141, EC 1.1.1.285)
L-Iditol + NAD+ <=> L-Sorbose + NADH + H+ (R07145, EC 1.1.1.14)
cis-4-Hydroxy-L-proline + NAD+ <=> 4-Oxoproline + NADH + H+ (R07146, EC 1.1.1.104)
D-threo-Aldose + NAD+ <=> D-threo-Aldono-1,5-lactone + NADH + H+ (R07148, EC 1.1.1.122)
Fluoroacetaldehyde + NAD+ + H2O <=> Fluoroacetate + NADH + H+ (R07156, EC 1.2.1.69)
L-Aspartate + H2O + NAD+ <=> Oxaloacetate + Ammonia + NADH + H+ (R07164, EC 1.4.1.21)
5-Methyltetrahydrofolate + NAD+ <=> 5,10-Methylenetetrahydrofolate + NADH + H+ (R07168, EC 1.5.1.20, 1.5.1.54)
NADH + H+ + Oxygen <=> NAD+ + Hydrogen peroxide (R07171, EC 1.6.3.1, 1.6.3.3)
Benzoate + NADH + H+ + Oxygen <=> 1,6-Dihydroxycyclohexa-2,4-diene-1-carboxylate + NAD+ (R07188, EC 1.14.12.10)
Propylene + NADH + H+ + Oxygen <=> 1,2-Epoxypropane + NAD+ + H2O (R07194, EC 1.14.13.69)
Alcohol + NAD+ <=> Aldehyde + NADH + H+ (R07326, EC 1.1.1.71)
(-)-Usnic acid + NADH + H+ <=> (6R)-2-Acetyl-6-(3-acetyl-2,4,6-trihydroxy-5-methylphenyl)-3-hydroxy-6-methyl-2,4-cyclohexadien-1-one + NAD+ (R07345, EC 1.1.1.199)
n-Alkanal + NAD+ <=> Alk-2-enal + NADH + H+ (R07349, EC 1.3.1.74)
(2R,3R)-Flavan-3-ol + 2 NAD+ <=> Anthocyanidin with a 3-hydroxy group + 2 NADH + H+ (R07351, EC 1.3.1.77)
Tetrahydropteridine + NAD+ <=> Dihydropteridine + NADH + H+ (R07354, EC 1.5.1.34)
NADH + H+ + Quinone <=> NAD+ + Hydroquinone (R07358, EC 1.6.5.2, 1.6.5.9)
L-Aspartate + NAD+ <=> Iminoaspartate + NADH + H+ (R07410, EC 1.4.1.21, 1.4.1.29)
gamma-Glutamyl-gamma-aminobutyraldehyde + NAD+ + H2O <=> 4-(L-gamma-Glutamylamino)butanoate + NADH + H+ (R07417, EC 1.2.1.99, 1.2.1.-)
Campest-4-en-3beta-ol + NAD+ <=> Campest-4-en-3-one + NADH + H+ (R07428)
Sinapoyl aldehyde + NAD+ + H2O <=> Sinapate + NADH + H+ (R07441, EC 1.2.1.68)
Spermidine + NAD+ <=> Dehydrospermidine + NADH + H+ (R07477, EC 2.5.1.46)
N-(4-Aminobutylidene)-[eIF5A-precursor]-lysine + NADH + H+ <=> [eIF5A-precursor]-deoxyhypusine + NAD+ (R07478, EC 2.5.1.46)
Enzyme N6-(dihydrolipoyl)lysine + NAD+ <=> Enzyme N6-(lipoyl)lysine + NADH + H+ (R07618, EC 1.8.1.4)
UDP-glucuronate + NAD+ <=> UDP-L-Ara4O + CO2 + NADH + H+ (R07658, EC 1.1.1.305)
3-Cresol + Oxygen + NADH + H+ <=> 3-Hydroxybenzyl alcohol + NAD+ + H2O (R07665, EC 1.14.13.-)
3-Hydroxybenzaldehyde + NAD+ + H2O <=> 3-Hydroxybenzoate + NADH + H+ (R07667, EC 1.2.1.28, 1.2.1.64)
L-Galactose + NAD+ <=> L-Galactono-1,4-lactone + NADH + H+ (R07675, EC 1.1.1.122, 1.1.1.316)
1,2-Dihydrophthalic acid + NAD+ <=> Phthalate + NADH + H+ (R07703, EC 1.3.1.19)
Anthracene + Oxygen + NADH + H+ <=> Anthracene-cis-1,2-dihydrodiol + NAD+ (R07704, EC 1.14.12.12)
Anthracene-cis-1,2-dihydrodiol + NAD+ <=> 1,2-Anthracenediol + NADH + H+ (R07705, EC 1.3.1.29)
Nitrobenzene + Oxygen + NADH + H+ <=> Catechol + Nitrite + NAD+ (R07706, EC 1.14.12.23)
Salicylate + NADH + Oxygen + H+ <=> 2,5-Dihydroxybenzoate + NAD+ + H2O (R07709, EC 1.14.13.172)
(2E)-Octadecenoyl-[acp] + NADH + H+ <=> Octadecanoyl-[acyl-carrier protein] + NAD+ (R07765, EC 1.3.1.9, 1.3.1.-)
2-Bromomaleylacetate + NADH + H+ <=> 2-Maleylacetate + NAD+ + Bromide (R07781, EC 1.3.1.32)
Fluoren-9-one + Oxygen + H+ + NADH <=> 1-Hydro-1,1a-dihydroxy-9-fluorenone + NAD+ (R07799, EC 1.14.12.-)
3-Hydroxy-OPC8-CoA + NAD+ <=> 3-Oxo-OPC8-CoA + NADH + H+ (R07890, EC 1.1.1.211, 1.1.1.35)
3-Hydroxy-OPC6-CoA + NAD+ <=> 3-Oxo-OPC6-CoA + NADH + H+ (R07894, EC 1.1.1.211, 1.1.1.35)
3-Hydroxy-OPC4-CoA + NAD+ <=> 3-Oxo-OPC4-CoA + NADH + H+ (R07898, EC 1.1.1.211, 1.1.1.35)
(3R,6Z,9Z,12Z,15Z,18Z,21Z)-3-Hydroxytetracosahexaenoyl-CoA + NAD+ <=> (6Z,9Z,12Z,15Z,18Z,21Z)-3-Oxotetracosahexaenoyl-CoA + NADH + H+ (R07936, EC 1.1.1.-)
(3R,6Z,9Z,12Z,15Z,18Z)-3-Hydroxytetracosapentaenoyl-CoA + NAD+ <=> (6Z,9Z,12Z,15Z,18Z)-3-Oxotetracosapentaenoyl-CoA + NADH + H+ (R07952, EC 1.1.1.-)
Caffeine + NADH + H+ + Oxygen <=> 1,7-Dimethylxanthine + NAD+ + Formaldehyde + H2O (R07954, EC 1.14.13.179)
Caffeine + NADH + H+ + Oxygen <=> Theobromine + NAD+ + Formaldehyde + H2O (R07955, EC 1.14.13.178)
1,7-Dimethylxanthine + NADH + H+ + Oxygen <=> 7-Methylxanthine + NAD+ + Formaldehyde + H2O (R07957, EC 1.14.13.178)
1,7-Dimethylxanthine + NADH + H+ + Oxygen <=> 1-Methylxanthine + NAD+ + Formaldehyde + H2O (R07959, EC 1.13.12.-)
Theobromine + NADH + H+ + Oxygen <=> 7-Methylxanthine + NAD+ + Formaldehyde + H2O (R07961, EC 1.14.13.179)
Theobromine + NADH + H+ + Oxygen <=> 3-Methylxanthine + NAD+ + Formaldehyde + H2O (R07963, EC 1.13.12.-)
7-Methylxanthine + NADH + H+ + Oxygen <=> Xanthine + NAD+ + Formaldehyde + H2O (R07965, EC 1.14.13.128)
3-Methylxanthine + NADH + H+ + Oxygen <=> Xanthine + NAD+ + Formaldehyde + H2O (R07967, EC 1.14.13.179)
1-Methylxanthine + NADH + H+ + Oxygen <=> Xanthine + NAD+ + Formaldehyde + H2O (R07969, EC 1.14.13.178)
Caffeine + NADH + H+ + Oxygen <=> Theophylline + NAD+ + Formaldehyde + H2O (R07971, EC 1.13.12.-)
Theophylline + NADH + H+ + Oxygen <=> 3-Methylxanthine + NAD+ + Formaldehyde + H2O (R07973, EC 1.14.13.178)
Theophylline + NADH + H+ + Oxygen <=> 1-Methylxanthine + NAD+ + Formaldehyde + H2O (R07975, EC 1.14.13.179)
2-Formylglutarate + NADH + H+ <=> (S)-2-(Hydroxymethyl)glutarate + NAD+ (R07985, EC 1.1.1.291)
Trinitrotoluene + 2 NADH + 2 H+ <=> 4-Hydroxylamino-2,6-dinitrotoluene + 2 NAD+ + H2O (R08017, EC 1.-.-.-)
4-Hydroxylamino-2,6-dinitrotoluene + NADH + H+ <=> 4-Amino-2,6-dinitrotoluene + NAD+ + H2O (R08018, EC 1.7.1.-)
Trinitrotoluene + 2 NADH + 2 H+ <=> 2-Hydroxylamino-4,6-dinitrotoluene + 2 NAD+ + H2O (R08042, EC 1.-.-.-)
2-Hydroxylamino-4,6-dinitrotoluene + NADH + H+ <=> 2-Amino-4,6-dinitrotoluene + NAD+ + H2O (R08043, EC 1.7.1.-)
2-Amino-4,6-dinitrotoluene + 3 NADH + 3 H+ <=> 2,6-Diamino-4-nitrotoluene + 3 NAD+ + 2 H2O (R08044, EC 1.7.1.-)
2-Amino-4,6-dinitrotoluene + 3 NADH + 3 H+ <=> 2,4-Diamino-6-nitrotoluene + 3 NAD+ + 2 H2O (R08045, EC 1.7.1.-)
4-Amino-2,6-dinitrotoluene + 3 NADH + 3 H+ <=> 2,4-Diamino-6-nitrotoluene + 3 NAD+ + 2 H2O (R08046, EC 1.7.1.-)
4-Amino-2,6-dinitrotoluene + 2 NADH + 2 H+ <=> 4-Amino-2-hydroxylamino-6-nitrotoluene + 2 NAD+ + H2O (R08047, EC 1.7.1.-)
Geranial + NAD+ + H2O <=> Geranic acid + NADH + H+ (R08086, EC 1.2.1.86)
(R)-(+)-Citronellal + NAD+ + H2O <=> Citronellate + NADH + H+ (R08087, EC 1.2.1.-)
3-Hydroxy-5-methylhex-4-enoyl-CoA + NAD+ <=> 5-Methyl-3-oxo-4-hexenoyl-CoA + NADH + H+ (R08094, EC 1.1.1.35)
(S)-(-)-Citronellal + NAD+ + H2O <=> Citronellate + NADH + H+ (R08096, EC 1.2.1.-)
2-Fluorobenzoate + NADH + H+ + Oxygen <=> 2-Fluorocyclohexadiene-cis,cis-1,2-diol-1-carboxylate + NAD+ (R08100, EC 1.14.12.10)
2-Fluorobenzoate + NADH + H+ + Oxygen <=> 6-Fluorocyclohexadiene-cis,cis-1,2-diol-1-carboxylate + NAD+ (R08101, EC 1.14.12.10)
Fluorobenzene + NADH + Oxygen + H+ <=> 4-Fluorocyclohexadiene-cis,cis-1,2-diol + NAD+ (R08103, EC 1.14.12.-)
Fluorobenzene + NADH + H+ + Oxygen <=> 1-Fluorocyclohexadiene-cis,cis-1,2-diol + NAD+ (R08104, EC 1.14.12.-)
4-Fluorocyclohexadiene-cis,cis-1,2-diol + NAD+ <=> 4-Fluorocatechol + NADH + H+ (R08105, EC 1.3.1.-)
3-Fluorobenzoate + NADH + Oxygen + H+ <=> 3-Fluorocyclohexadiene-cis,cis-1,2-diol-1-carboxylate + NAD+ (R08108, EC 1.14.12.10)
3-Fluorobenzoate + NADH + H+ + Oxygen <=> 5-Fluorocyclohexadiene-cis,cis-1,2-diol-1-carboxylate + NAD+ (R08109, EC 1.14.12.10)
4-Fluorobenzoate + NADH + H+ + Oxygen <=> 4-Fluorocyclohexadiene-cis,cis-1,2-diol-1-carboxylate + NAD+ (R08110, EC 1.14.12.10)
3-Fluorocyclohexadiene-cis,cis-1,2-diol-1-carboxylate + NAD+ <=> 3-Fluorocatechol + NADH + CO2 + H+ (R08111, EC 1.3.1.25)
5-Fluorocyclohexadiene-cis,cis-1,2-diol-1-carboxylate + NAD+ <=> 4-Fluorocatechol + NADH + CO2 + H+ (R08112, EC 1.3.1.25)
4-Fluorocyclohexadiene-cis,cis-1,2-diol-1-carboxylate + NAD+ <=> 4-Fluorocatechol + NADH + CO2 + H+ (R08113, EC 1.3.1.25)
3-Dehydroecdysone + NADH + H+ <=> 3-Epiecdysone + NAD+ (R08140, EC 1.1.1.-)
3-Dehydroecdysone + NADH + H+ <=> Ecdysone + NAD+ (R08141, EC 1.1.1.-)
2-trans,6-trans-Farnesal + NAD+ + H2O <=> Farnesoic acid + NADH + H+ (R08146, EC 1.2.1.3)
2-Hydroxyglutarate + NAD+ <=> 2-Oxoglutarate + NADH + H+ (R08198, EC 1.1.1.95)
(-)-threo-Iso(homo)2-citrate + NAD+ <=> 2-Oxopimelate + CO2 + NADH + H+ (R08214, EC 1.1.1.-)
(-)-threo-Iso(homo)3-citrate + NAD+ <=> 2-Oxosuberate + CO2 + NADH + H+ (R08215, EC 1.1.1.-)
6-Thioinosine-5'-monophosphate + NAD+ + H2O <=> 6-Thioxanthine 5'-monophosphate + NADH + H+ (R08240, EC 1.1.1.205)
Aldophosphamide + NADH + H+ <=> Alcophosphamide + NAD+ (R08281, EC 1.1.1.1)
Aldophosphamide + NAD+ + H2O <=> Carboxyphosphamide + NADH + H+ (R08282, EC 1.2.1.5)
2-Phenyl-1,3-propanediol monocarbamate + NAD+ <=> 3-Carbamoyl-2-phenylpropionaldehyde + NADH + H+ (R08306, EC 1.1.1.1)
3-Carbamoyl-2-phenylpropionaldehyde + NAD+ + H2O <=> 3-Carbamoyl-2-phenylpropionic acid + NADH + H+ (R08307, EC 1.2.1.5)
4-Hydroxy-5-phenyltetrahydro-1,3-oxazin-2-one + NAD+ <=> 5-Phenyl-1,3-oxazinane-2,4-dione + NADH + H+ (R08310, EC 1.1.1.1)
9-cis-Retinol + NAD+ <=> 9-cis-Retinal + NADH + H+ (R08382, EC 1.1.1.315)
9-cis-Retinal + NAD+ + H2O <=> 9-cis-Retinoic acid + NADH + H+ (R08385, EC 1.2.1.36)
L-Glucitol + NAD+ <=> L-Fructose + NADH + H+ (R08536, EC 1.1.1.15)
D-Galactose + NAD+ <=> D-Galactono-1,5-lactone + NADH + H+ (R08544, EC 1.1.1.121, 1.1.1.359)
2-Oxoglutarate + CoA + NAD+ <=> Succinyl-CoA + CO2 + NADH + H+ (R08549, EC 1.2.1.105)
[Protein]-N6-[(R)-dihydrolipoyl]-L-lysine + NAD+ <=> Protein N6-(lipoyl)lysine + NADH + H+ (R08550, EC 1.8.1.4)
Choline + NAD+ <=> Betaine aldehyde + NADH + H+ (R08557, EC 1.1.1.1)
2-Amino-3,7-dideoxy-D-threo-hept-6-ulosonic acid + H2O + NAD+ <=> 3-Dehydroquinate + Ammonia + NADH + H+ (R08569, EC 1.4.1.24)
3-Sulfopyruvate + NADH + H+ <=> 3-Sulfolactate + NAD+ (R08590)
3-(2'-Methylthio)ethylmalic acid + NAD+ <=> 2-Oxo-5-methylthiopentanoic acid + CO2 + NADH + H+ (R08621, EC 1.1.1.-)
3-(3'-Methylthio)propylmalic acid + NAD+ <=> 2-Oxo-6-methylthiohexanoic acid + CO2 + NADH + H+ (R08625, EC 1.1.1.-)
3-(4'-Methylthio)butylmalic acid + NAD+ <=> 2-Oxo-7-methylthioheptanoic acid + CO2 + NADH + H+ (R08629, EC 1.1.1.-)
3-(5'-Methylthio)pentylmalic acid + NAD+ <=> 2-Oxo-8-methylthiooctanoic acid + CO2 + NADH + H+ (R08636, EC 1.1.1.-)
3-(6'-Methylthio)hexylmalic acid + NAD+ <=> 2-Oxo-9-methylthiononanoic acid + CO2 + NADH + H+ (R08642, EC 1.1.1.-)
3-(7'-Methylthio)heptylmalic acid + NAD+ <=> 2-Oxo-10-methylthiodecanoic acid + CO2 + NADH + H+ (R08646, EC 1.1.1.-)
CDP-4-dehydro-3,6-dideoxy-D-glucose epimer + NADH + H+ <=> CDP-ascarylose + NAD+ (R08709, EC 1.1.1.-)
(24S)-Cholest-5-ene-3beta,7alpha,24-triol + NAD+ <=> 7alpha,24-Dihydroxy-4-cholesten-3-one + NADH + H+ (R08721, EC 1.1.1.181)
Cholest-5-ene-3beta,7alpha,25-triol + NAD+ <=> 7alpha,25-Dihydroxy-4-cholesten-3-one + NADH + H+ (R08723, EC 1.1.1.181)
7alpha,27-Dihydroxycholesterol + NAD+ <=> 7alpha,26-Dihydroxy-4-cholesten-3-one + NADH + H+ (R08724, EC 1.1.1.181)
3beta,7alpha-Dihydroxy-5-cholestenoate + NAD+ <=> 7alpha-Hydroxy-3-oxo-4-cholestenoate + NADH + H+ (R08728, EC 1.1.1.181)
6-Hydroxynicotinate + NADH + Oxygen + H+ <=> 2,5-Dihydroxypyridine + NAD+ + CO2 + H2O (R08764, EC 1.14.13.114)
p-Coumaroyl-CoA + CoA + NAD+ + H2O <=> 4-Hydroxybenzoyl-CoA + Acetyl-CoA + NADH + H+ (R08767)
3,4-Dihydroxy-L-phenylalanine + NADH + H+ <=> 3,4-Dihydroxyphenylpropanoate + NAD+ + Ammonia (R08846, EC 4.3.1.22)
2-Deoxy-scyllo-inosamine + NAD+ <=> 3-Amino-2,3-dideoxy-scyllo-inosose + NADH + H+ (R08892, EC 1.1.1.329)
7(1)-Hydroxychlorophyllide a + NAD+ <=> Chlorophyllide b + NADH + H+ (R08914, EC 1.1.1.294)
3beta-Hydroxy-9beta-pimara-7,15-diene-19,6beta-olide + NAD+ <=> Momilactone A + NADH + H+ (R08916, EC 1.1.1.295)
1,6-Dihydrocarveol + NAD+ <=> Dihydrocarvone + NADH + H+ (R08918, EC 1.1.1.296)
p-Menth-8-ene-1,2-diol + NAD+ <=> 1-Hydroxy-p-menth-8-en-2-one + NADH + H+ (R08919, EC 1.1.1.297)
L-Fucose + NAD+ <=> L-Fucono-1,5-lactone + NADH + H+ (R08926, EC 1.1.1.122)
11beta,17beta-Dihydroxy-4-androsten-3-one + NAD+ <=> 11beta-Hydroxyandrost-4-ene-3,17-dione + NADH + H+ (R08945, EC 1.1.1.62)
3-Hydroxyethylbacteriochlorophyllide a + NAD+ <=> Bacteriochlorophyllide a + NADH + H+ (R09055, EC 1.1.1.396)
7(1)-Hydroxychlorophyll a + NAD+ <=> Chlorophyll b + NADH + H+ (R09069, EC 1.1.1.294)
Diacetyl + NADH + H+ <=> (S)-Acetoin + NAD+ (R09078, EC 1.1.1.304)
Propanal + NAD+ + CoA <=> Propanoyl-CoA + NADH + H+ (R09097, EC 1.2.1.87)
S-(Hydroxymethyl)mycothiol + NAD+ <=> S-Formylmycothiol + NADH + H+ (R09129, EC 1.1.1.306)
1,2,3,4-Tetrachlorobenzene + Oxygen + NADH + H+ <=> cis-Chlorobenzene dihydrodiol + NAD+ (R09130, EC 1.14.12.-)
cis-Chlorobenzene dihydrodiol + NAD+ <=> Tetrachlorocatechol + NADH + H+ (R09132, EC 1.3.1.-)
2,3,5-Trichloromaleylacetate + 2 NADH + 2 H+ <=> 2,4-Dichloro-3-oxoadipate + 2 NAD+ + Hydrochloric acid (R09137, EC 1.3.1.32)
Trichloroethene + NADH + H+ + Oxygen <=> TCE epoxide + NAD+ + H2O (R09141, EC 1.14.13.25, 1.14.13.-)
1,1,1-Trichloroethane + NADH + H+ + Oxygen <=> Trichloroethanol + NAD+ + H2O (R09148, EC 1.14.13.25)
Trichloroethene + Oxygen + H2O + NADH + H+ <=> Glyoxylate + 3 Hydrochloric acid + NAD+ (R09151, EC 1.14.12.11)
Trichloroethene + Oxygen + 2 H2O + NADH + H+ <=> 2 Formate + 3 Hydrochloric acid + NAD+ (R09152, EC 1.14.12.11)
Benzo[a]pyrene + Oxygen + NADH + H+ <=> Benzo[a]pyrene-cis-9,10-dihydrodiol + NAD+ (R09159, EC 1.14.12.12)
Benzo[a]pyrene + Oxygen + NADH + H+ <=> Benzo[a]pyrene-cis-7,8-dihydrodiol + NAD+ (R09160, EC 1.14.12.-)
cis-4,5-Dihydroxy-4,5-dihydropyrene + NAD+ <=> 4,5-Dihydroxypyrene + NADH + H+ (R09162, EC 1.3.1.29)
Phenanthrene-4-carboxylate + Oxygen + NADH + H+ <=> cis-3,4-Phenanthrenedihydrodiol-4-carboxylate + NAD+ (R09165, EC 1.14.12.-)
Benzo[a]pyrene-cis-9,10-dihydrodiol + NAD+ <=> 9,10-Dihydroxybenzo[a]pyrene + NADH + H+ (R09183, EC 1.3.1.29)
2,4-Dichlorotoluene + NADH + Oxygen + H+ <=> 4,6-Dichloro-3-methyl-cis-1,2-dihydroxycyclohexa-3,5-diene + NAD+ (R09201, EC 1.14.12.-)
Benzo[a]pyrene + Oxygen + NADH + H+ <=> Benzo[a]pyrene-cis-4,5-dihydrodiol + NAD+ (R09204, EC 1.14.12.-)
Benzo[a]pyrene + NADH + H+ + Oxygen <=> Benzo[a]pyrene-cis-11,12-dihydrodiol + NAD+ (R09209, EC 1.14.12.-)
4,6-Dichloro-3-methyl-cis-1,2-dihydroxycyclohexa-3,5-diene + NAD+ <=> 4,6-Dichloro-3-methylcatechol + NADH + H+ (R09213, EC 1.3.1.-)
Pyrene-4,5-dione + NADH + H+ <=> 4,5-Dihydroxypyrene + NAD+ (R09219, EC 1.6.5.-)
2-Chloro-5-methylmaleylacetate + NADH + H+ <=> 5-Methylmaleylacetate + NAD+ + Hydrochloric acid (R09223, EC 1.3.1.32)
5-Methylmaleylacetate + NADH + H+ <=> 2-Methyl-3-oxoadipate + NAD+ (R09224, EC 1.3.1.32)
Phthalate + Oxygen + NADH + H+ <=> Phthalate 3,4-cis-dihydrodiol + NAD+ (R09227, EC 1.14.12.-)
Phthalate 3,4-cis-dihydrodiol + NAD+ <=> 3,4-Dihydroxyphthalate + NADH + H+ (R09228, EC 1.3.1.-)
2-Amino-4-nitrotoluene + 3 NADH + 3 H+ <=> 2,4-Diaminotoluene + 3 NAD+ + 2 H2O (R09230, EC 1.7.1.-)
2,4-Dinitrotoluene + 3 NADH + 3 H+ <=> 2-Amino-4-nitrotoluene + 3 NAD+ + 2 H2O (R09231, EC 1.7.1.-)
2,4-Dinitrotoluene + 3 NADH + 3 H+ <=> 4-Amino-2-nitrotoluene + 3 NAD+ + 2 H2O (R09232, EC 1.7.1.-)
2,4-Dinitrotoluene + NADH + Oxygen + H+ <=> 4-Methyl-5-nitrocatechol + NAD+ + Nitrite (R09233, EC 1.14.12.24)
4-Amino-2-nitrotoluene + 3 NADH + 3 H+ <=> 2,4-Diaminotoluene + 3 NAD+ + 2 H2O (R09235, EC 1.7.1.-)
2-Hydroxy-5-methylquinone + NADH + H+ <=> 2,4,5-Trihydroxytoluene + NAD+ (R09236, EC 1.1.1.-)
3-Nitrophenol + 2 NADH + 2 H+ <=> 3-Hydroxyaminophenol + 2 NAD+ + H2O (R09288, EC 1.7.1.-)
Dihydrokalafungin + NADH + H+ <=> Dihydrokalafungin dihydroquinone form + NAD+ (R09312)
2,5-Diamino-6-(5-phospho-D-ribosylamino)pyrimidin-4(3H)-one + NADH + H+ <=> 2,5-Diamino-6-(5-phospho-D-ribitylamino)pyrimidin-4(3H)-one + NAD+ (R09375, EC 1.1.1.302)
(S)-Limonene + NADH + H+ + Oxygen <=> (4S)-Limonene-1,2-epoxide + NAD+ + H2O (R09385, EC 1.14.13.107)
(1R,2R,4S)-Limonene-1,2-diol + NAD+ <=> (1R,4S)-1-Hydroxy-2-oxolimonene + NADH + H+ (R09388, EC 1.1.1.297)
D-Glucuronate + NAD+ + H2O <=> D-Glucarate + NADH + H+ (R09447)
6-Hydroxy-3-succinoylpyridine + 2 NADH + 2 H+ + Oxygen <=> 2,5-Dihydroxypyridine + Succinate semialdehyde + 2 NAD+ + H2O (R09472, EC 1.14.13.163)
Xylitol + NAD+ <=> D-Xylose + NADH + H+ (R09477, EC 1.1.1.307, 1.1.1.430)
2-Hydroxyethylphosphonate + NAD+ <=> Phosphonoacetaldehyde + NADH + H+ (R09478, EC 1.1.1.309)
Long-chain aldehyde + Acyl-carrier protein + NAD+ <=> Long-chain acyl-[acyl-carrier protein] + NADH + H+ (R09484, EC 1.2.1.80)
Dimethyl sulfoxide + H2O + NAD+ <=> Dimethyl sulfone + NADH + H+ (R09498, EC 1.8.1.17)
2 Hydrogen + NAD+ + 2 Oxidized ferredoxin <=> 5 H+ + NADH + 2 Reduced ferredoxin (R09508, EC 1.12.1.4)
Methanesulfonic acid + NADH + H+ + Oxygen <=> Formaldehyde + NAD+ + Sulfite + H2O (R09513, EC 1.14.13.111)
Urate + NADH + H+ + Oxygen <=> 5-Hydroxyisourate + NAD+ + H2O (R09514, EC 1.14.13.113)
Acetoin + CoA + NAD+ <=> Acetaldehyde + Acetyl-CoA + NADH + H+ (R09524, EC 2.3.1.190)
D-Arabinitol 1-phosphate + NAD+ <=> D-Xylulose 5-phosphate + NADH + H+ (R09544, EC 1.1.1.301)
(R)-2,3-Dihydroxypropane-1-sulfonate + 2 NAD+ + H2O <=> (2R)-3-Sulfolactate + 2 NADH + 2 H+ (R09545, EC 1.1.1.308)
2 Glutathione amide + NAD+ <=> Glutathione amide disulfide + NADH + H+ (R09561, EC 1.8.1.16)
3,4-Bis(7-chloroindol-3-yl)pyrrole-2,5-dicarboxylate + 4 Oxygen + 4 NADH + 4 H+ <=> Dichloroarcyriaflavin A + 2 CO2 + 6 H2O + 4 NAD+ (R09567, EC 1.13.12.17)
Pyrrole-2-carboxylate + NADH + H+ + Oxygen <=> 5-Hydroxypyrrole-2-carboxylate + NAD+ + H2O (R09586, EC 1.14.13.130)
Reduced flavin + NAD+ <=> Flavin + NADH + H+ (R09662, EC 1.5.1.36)
FADH2 + NAD+ <=> FAD + NADH + H+ (R09748, EC 1.5.1.36, 1.5.1.37)
Reduced riboflavin + NAD+ <=> Riboflavin + NADH + H+ (R09750, EC 1.5.1.36, 1.5.1.41)
4'-Apo-beta,psi-caroten-4'-al + NAD+ + H2O <=> Neurosporaxanthin + NADH + H+ (R09783, EC 1.2.1.82)
Dimethyl sulfide + Oxygen + NADH + H+ <=> Methanethiol + Formaldehyde + NAD+ + H2O (R09786, EC 1.14.13.131)
L-Aspartate 4-semialdehyde + NAD+ + H2O <=> L-Aspartate + NADH + H+ (R09805, EC 1.2.1.-)
L-Tyrosine + H2O + NAD+ <=> 3-(4-Hydroxyphenyl)pyruvate + Ammonia + NADH + H+ (R09830, EC 1.4.1.20)
Cholesterol + NAD+ <=> Cholest-4-en-3-one + NADH + H+ (R09920, EC 1.1.1.145, 5.3.3.1)
1D-chiro-Inositol + NAD+ <=> 1-Keto-D-chiro-inositol + NADH + H+ (R09951, EC 1.1.1.369)
scyllo-Inositol + NAD+ <=> 2,4,6/3,5-Pentahydroxycyclohexanone + NADH + H+ (R09953, EC 1.1.1.370)
Epiandrosterone + NAD+ <=> 5alpha-Androstane-3,17-dione + NADH + H+ (R09956, EC 1.1.1.51)
Dehydroepiandrosterone + NAD+ <=> 5-Androstene-3,17-dione + NADH + H+ (R09957, EC 1.1.1.51)
(Z)-3-Ureidoacrylate peracid + NADH + H+ <=> Ureidoacrylate + NAD+ + H2O (R09981)
(-)-endo-Fenchol + NAD+ <=> (1S,4R)-(+)-Fenchone + NADH + H+ (R09984, EC 1.1.1.322)
(+)-Thujan-3-ol + NAD+ <=> (+)-Thujan-3-one + NADH + H+ (R09986, EC 1.1.1.323)
10-Hydroxy-alpha-humulene + NAD+ <=> Zerumbone + NADH + H+ (R09988, EC 1.1.1.326)
(2R,3R)-3-Methylornithinyl-N6-lysine + NAD+ + H2O <=> (2R,3R)-3-Methylglutamyl-5-semialdehyde-N6-lysine + Ammonia + NADH + H+ (R10012, EC 1.4.1.-)
Narcotine hemiacetal + NAD+ <=> alpha-Narcotine + NADH + H+ (R10020, EC 1.1.1.415)
(+)-exo-5-Hydroxycamphor + NAD+ <=> (+)-Bornane-2,5-dione + NADH + H+ (R10021, EC 1.1.1.327)
Benzene + Oxygen + NADH + H+ <=> Phenol + NAD+ + H2O (R10042, EC 1.14.13.244)
Phenol + Oxygen + NADH + H+ <=> Catechol + NAD+ + H2O (R10043, EC 1.14.13.244)
Reduced putidaredoxin + NAD+ <=> Oxidized putidaredoxin + NADH + H+ (R10048, EC 1.18.1.5)
(2R,3S)-3-Isopropylmalate + NAD+ <=> 4-Methyl-2-oxopentanoate + CO2 + NADH + H+ (R10052, EC 1.1.1.85)
L-Lysine + NAD+ <=> (S)-2,3,4,5-Tetrahydropyridine-2-carboxylate + NADH + H+ + Ammonia (R10054, EC 1.4.1.18)
2 L-Arginine + 3 NADH + 3 H+ + 4 Oxygen <=> 2 L-Citrulline + 2 Nitric oxide + 3 NAD+ + 4 H2O (R10106)
L-Arginine + Oxygen + NADH + H+ <=> N(omega)-Hydroxyarginine + NAD+ + H2O (R10107)
2 N(omega)-Hydroxyarginine + NADH + H+ + 2 Oxygen <=> 2 L-Citrulline + 2 Nitric oxide + NAD+ + 2 H2O (R10108)
trans,octacis-Decaprenylphospho-beta-D-arabinofuranose + NAD+ <=> trans,octacis-Decaprenylphospho-beta-D-erythro-pentofuranosid-2-ulose + NADH + H+ (R10113, EC 1.1.1.333)
beta-Citronellol + NAD+ <=> (R)-(+)-Citronellal + NADH + H+ (R10125, EC 1.1.1.-)
(-)-Citronellol + NAD+ <=> (S)-(-)-Citronellal + NADH + H+ (R10126, EC 1.1.1.-)
Chanoclavine-I + NAD+ <=> Chanoclavine-I aldehyde + NADH + H+ (R10128, EC 1.1.1.332)
Secoisolariciresinol + 2 NAD+ <=> Matairesinol + 2 NADH + 2 H+ (R10129, EC 1.1.1.331)
3,3'-Bipyridine-2,2',5,5',6,6'-hexol + NAD+ <=> Blue pigment + NADH + H+ (R10131, EC 1.1.1.328)
UDP-N-acetyl-2-amino-2-deoxy-D-glucuronate + NAD+ <=> UDP-2-acetamido-2-deoxy-alpha-D-ribo-hex-3-uluronate + NADH + H+ (R10140, EC 1.1.1.335)
Sulfite + 3 NADH + 3 H+ <=> Hydrogen sulfide + 3 NAD+ + 3 H2O (R10146)
1-Deoxy-11beta-hydroxypentalenate + NAD+ <=> 1-Deoxy-11-oxopentalenate + NADH + H+ (R10156, EC 1.1.1.340)
Propanoyl-CoA + NAD+ <=> Propenoyl-CoA + NADH + H+ (R10161, EC 1.3.1.95)
Festuclavine + NAD+ <=> 6,8-Dimethyl-6,7-didehydroergoline + NADH + H+ (R10163, EC 1.5.1.44)
(S)-2-Hydroxyacid + NAD+ <=> 2-Oxo acid + NADH + H+ (R10189, EC 1.1.1.337, 1.1.1.375)
dTDP-6-deoxy-beta-L-talose + NAD+ <=> dTDP-4-dehydro-beta-L-rhamnose + NADH + H+ (R10190, EC 1.1.1.339, 1.1.1.344)
Furfural + NADH + H+ <=> Furfuryl alcohol + NAD+ (R10217, EC 1.1.1.-)
5-Hydroxymethyl-2-furaldehyde + NADH + H+ <=> 5-Hydroxymethylfurfuryl alcohol + NAD+ (R10218, EC 1.1.1.-)
